Chlorpyrifos
Cavia porcellus, Comparative Toxicogenomics Database, MeSH D004390

Chlorpyrifos results in decreased activity of protein:
- CHRM2 (PMID 15470232)
